A drug

Properties
  Formula: C15H9BrO2
  Exact mass: 299.9786
  Mol weight: 301.13

Efficacy
  Anticoagulant, Vitamin K antagonist

Class
  Blood modifier agent
  DG01950  Antithrombotic agent
  DG01708  Coumarin anticoagulant
  DG01761  Phenindion type coumarin derivative

This drug is Bromindione (USAN/INN).
KEGG drug D03164

Classification
  Drug groups > Blood modifier agent > DG01950  Antithrombotic agent > DG01708  Coumarin anticoagulant > DG01761  Phenindion type coumarin derivative

Comment
  Phenindione (indandione) derivative

Cross-references
  CAS: 1146-98-1
  PubChem: 17397318
  LigandBox: D03164
  J-GLOBAL: J7.281H
